a (3R)-3-hydroxybutanoyl-[acp domain within a fatty acid synthase] (cpd48624) in ModelSEED biochemistry

formula C18H32N3O10PR2S, charge 0; SMILES *[NH2+][C@@H](COP(=O)([O-])OCC(C)(C)[C@@H](O)C(=O)NCCC(=O)NCCSC(=O)C[C@@H](C)O)C(*)=O

MetaCyc Beta-3-hydroxybutyryl-TYPE-I-FAS-ACPs

Consumed in:
- NADP + a (3R)-3-hydroxybutanoyl-[acp domain within a fatty acid synthase] <=> NADPH + H+ + an acetoacetyl-[acp domain within a fatty acid synthase] (rxn57458)
- a (3R)-3-hydroxybutanoyl-[acp domain within a fatty acid synthase] <=> H2O + a (2E)-but-2-enoyl-[acp domain within a fatty acid synthase] (rxn57739)